Making Sense of “Nonsense” and More: Challenges and Opportunities in the Genetic Code Expansion, in the World of tRNA Modifications
Making Sense of “Nonsense” and More: Challenges and Opportunities in the Genetic Code Expansion, in the World of tRNA Modifications. Olubodun Michael Lateef, et al. Int J Mol Sci. 2022 Jan;23(2):938. PMC8779196, F3

The metabolic pathways that provide precursors necessary for the tRNA modifying enzymes in eukaryotes. The mitochondrion metabolic activity plays a vital role in tRNA modification. The single-carbon metabolism in the mitochondrion maintains the appropriate cytoplasmic pool of tetrahydrofolate (THF). The folate cycle cross-talks with the methionine cycle in a highly dependent manner, thereby providing SAM, a methyl donor for tRNA methyltransferase reaction. The mitochondria also supply an iron–sulfur (Fe/S) cluster that is transported via the Atm1 transporter into the cytosol. The cytoplasmic iron–sulfur protein assembly machinery produces the cytoplasmic iron–sulfur cluster that is essential for tRNA thiolation. In addition, intermediary metabolic pathways in the mitochondria usually produce acetyl-CoA, which serves as a donor of acetyl moiety for the tRNA isopentenylation pathway and most acetyl transferase reactions, including tRNA acetylation. The glycolytic pathway serves as a major source of energy for tRNA synthesis. Overall, the modification hotspots of tRNA are also shown, including their positions. (SAM: S-adenosylmethionine; 3-P. pyruvate: 3-phosphohydroxy pyruvate; ISC: iron–sulfur cluster; 5,10 MTHF: N,N-methylene tetrahydrofolate; FTHF: 10-formyltetrahydrofolate; SHMT: serine hydroxymethyltransferase; PRPP: phosphoribosyl pyrophosphate; DMAPP: dimethylallylpyrophosphate).
